Reaction: CMP (MNXM1103302) + H(+) (MNXM1) + 1-Alkyl-2-acylglycerophosphoethanolamine (MNXM730996) = CDP-ethanolamine (MNXM1103456) + 1-O-alkyl-2-acyl-sn-glycerol (MNXM741340)
Mass and charge balanced.
Compounds:
- CMP (MNXM1103302; chebi:60377), C9H12N3O8P, charge -2, SMILES NC1=NC(=O)N([C@@H]2O[C@H](COP(=O)([O-])[O-])[C@@H](O)[C@H]2O)C=C1
- H(+) (MNXM1; mnx:PROTON), H, charge 1, SMILES [H+]
- 1-Alkyl-2-acylglycerophosphoethanolamine (MNXM730996; seedM:cpd12554), C6H12NO7P*2, charge 0, SMILES [*]OC[C@H](COP(=O)([O-])OCC[NH3+])OC([*])=O
- CDP-ethanolamine (MNXM1103456; chebi:57876), C11H19N4O11P2, charge -1, SMILES NC1=NC(=O)N([C@@H]2O[C@H](COP(=O)([O-])OP(=O)([O-])OCC[NH3+])[C@@H](O)[C@H]2O)C=C1
- 1-O-alkyl-2-acyl-sn-glycerol (MNXM741340; chebi:52595), C4H6O4*2, charge 0, SMILES [*]OC[C@H](CO)OC([*])=O

The same reaction in each source database:
- ModelSEED: CDPethanolamine + 1-Alkyl-2-acylglycerol = CMP + H+ + 1-Alkyl-2-acylglycerophosphoethanolamine

Names: CDPethanolamine:1-alkyl-2-acylglycerol ethanolaminephosphotransferase; CDPethanolamine:1-alkyl-2-acylglycerol; R06364; ethanolaminephosphotransferase
EC numbers: 2.7.8.1 (ethanolaminephosphotransferase)
Source identifiers: ModelSEED rxn07100
MetaNetX MNXR149544
